EC 3.1.6.12: N-acetylgalactosamine-4-sulfatase

Reaction catalysed:
- Hydrolysis of the 4-sulfate groups of the N-acetyl-D-galactosamine 4-sulfate units of chondroitin sulfate and dermatan sulfate
Other names: arylsulfatase B; chondroitinase; chondroitinsulfatase
Comments:
- Also acts on N-acetylglucosamine 4-sulfate.
Class: Hydrolases (EC 3.-.-.-) > Acting on ester bonds (EC 3.1.-.-) > Sulfuric ester hydrolases (EC 3.1.6.-)
Cofactors recorded on its proteins: Ca(2+) (4)

Swiss-Prot proteins (4 in 4 organisms):
- Felis catus (Cat) (Felis silvestris catus): ARSB (P33727)
- Homo sapiens (Human): ARSB (P15848)
- Mus musculus (Mouse): Arsb (P50429)
- Rattus norvegicus (Rat): Arsb (P50430)
